Monogalactosyldiacylglycerol (1-(9Z,12Z,15Z)-octadecatrienoyl,2-(7Z,10Z,13Z)-hexadecatrienoyl, 18:3(9Z,12Z,15Z)/16:3(7Z,10Z,13Z)) (cpd30386) in ModelSEED biochemistry

Formed in:
- H2O + Digalactosyldiacylglycerol (1-(9Z,12Z,15Z)-octadecatrienoyl,2-(7Z,10Z,13Z)-hexadecatrienoyl, 18:3(9Z,12Z,15Z)/16:3(7Z,10Z,13Z)) <=> Galactose + Monogalactosyldiacylglycerol (1-(9Z,12Z,15Z)-octadecatrienoyl,2-(7Z,10Z,13Z)-hexadecatrienoyl, 18:3(9Z,12Z,15Z)/16:3(7Z,10Z,13Z)) (rxn34912)
- 4 NADPH + O2 + Oxidizedferredoxin + Monogalactosyldiacylglycerol (1-(9Z,12Z)-octadecadienoyl,2-(7Z,10Z,13Z)-hexadecatrienoyl, 18:2(9Z,12Z)/16:3(7Z,10Z,13Z)) <=> 2 H2O + 4 NADP + Reducedferredoxin + Monogalactosyldiacylglycerol (1-(9Z,12Z,15Z)-octadecatrienoyl,2-(7Z,10Z,13Z)-hexadecatrienoyl, 18:3(9Z,12Z,15Z)/16:3(7Z,10Z,13Z)) (rxn34983)
- 4 NADPH + O2 + Oxidizedferredoxin + Monogalactosyldiacylglycerol (1-(9Z,12Z,15Z)-octadecatrienoyl,2-(7Z,10Z)-hexadecadienoyl, 18:3(9Z,12Z,15Z)/16:2(7Z,10Z)) <=> 2 H2O + 4 NADP + Reducedferredoxin + Monogalactosyldiacylglycerol (1-(9Z,12Z,15Z)-octadecatrienoyl,2-(7Z,10Z,13Z)-hexadecatrienoyl, 18:3(9Z,12Z,15Z)/16:3(7Z,10Z,13Z)) (rxn34984)
Consumed in:
- 4 NADPH + O2 + Oxidizedferredoxin + Monogalactosyldiacylglycerol (1-(9Z,12Z,15Z)-octadecatrienoyl,2-(7Z,10Z,13Z)-hexadecatrienoyl, 18:3(9Z,12Z,15Z)/16:3(7Z,10Z,13Z)) <=> 2 H2O + 4 NADP + Reducedferredoxin + Monogalactosyldiacylglycerol (1-(9Z,12Z,15Z)-octadecatrienoyl,2-(4Z,7Z,10Z,13Z)-hexadecatetraenoyl, 18:3(9Z,12Z,15Z)/16:4(4Z,7Z,10Z,13Z)) (rxn34986)